# 3,5,7-trioxododecanoyl-CoA synthase
KEGG ortholog K20503
Symbol: OLS
EC: 2.3.1.206

## Reactions catalysed
* 3 Malonyl-CoA + Hexanoyl-CoA <=> 3 CoA + 3,5,7-Trioxododecanoyl-CoA + 3 CO2 (R10171)

## Pathways
* Biosynthesis of various plant secondary metabolites (map00999)
* Metabolic pathways (map01100)
* Biosynthesis of secondary metabolites (map01110)

## Modules
* Cannabidiol biosynthesis, malonyl-CoA => cannabidiol/dronabinol (M00894)

## Functional classification
* Enzymes > 2. Transferases > 2.3  Acyltransferases > 2.3.1  Transferring groups other than aminoacyl groups > 2.3.1.206  3,5,7-trioxododecanoyl-CoA synthase

## References
* Taura F et al. Characterization of olivetol synthase, a polyketide synthase putatively involved in cannabinoid biosynthetic pathway. FEBS Lett 583:2061-6 (2009) doi:10.1016/j.febslet.2009.05.024
